ZNF316 (Homo sapiens): relations recorded in Comparative Toxicogenomics Database

ZNF316 is affected by FR900359 [PMID 37730182]; N(alpha)-methyl-L-tryptophan [PMID 31054353]; benzo[e]pyrene [PMID 30157460]; butanal [PMID 26079696]; cadmium atom [PMID 31738976]; caffeine [PMID 35688186]; coumarin [PMID 35688186]; doxorubicin [PMID 29803840]; methapyrilene [PMID 30157460]; ozone [PMID 35430440]; pentanal [PMID 26079696]; propanal [PMID 26079696]; quercetin [PMID 35688186].